# Oprl1
Organism: Mus musculus
Protein name: Nociceptin receptor

Ligands in cell-cell communication lists:
Pnoc (Prepronociceptin): listed by Baccin 2020, Cain 2020, CellChatDB v2, CellTalkDB, ConnectomeDB2025, LIANA mouse consensus, NeuronChatDB, NicheNet v1, OmniPath ligrecextra, Skelly 2018, Yuzwa 2016; OPIOID signalling; non-protein signaling; Neuropeptide; inferred from the human pair; stimulation; secreted ligand; curators' verdict: not expressed; PMID 29934561, 34724150, 20180617, 10369464, 10692489, 11097863, 12070757, 12967935, 22827708, 7481766, 8849681, 16189514, 36638794, 9413015, 23597562, 9353393
Penk (Proenkephalin-A): listed by CellChatDB v2, LIANA mouse consensus, NicheNet v1, OmniPath ligrecextra; OPIOID signalling; secreted signaling; KEGG: mmu04080; predicted; stimulation; PMID 15082510
Pomc (Pro-opiomelanocortin): listed by CellChatDB v2, LIANA mouse consensus, NicheNet v1, OmniPath ligrecextra; OPIOID signalling; secreted signaling; KEGG: mmu04080; predicted
Pdyn (Proenkephalin-B): listed by CellChatDB v2, LIANA mouse consensus, NicheNet v1; OPIOID signalling; secreted signaling; KEGG: mmu04080; predicted
A2ANF0: listed by OmniPath ligrecextra
Agt (Angiotensinogen): listed by NicheNet v1; predicted
Anxa1 (Annexin A1): listed by NicheNet v1; predicted
Apln (Apelin): listed by NicheNet v1; predicted
App (Amyloid-beta precursor protein): listed by NicheNet v1; predicted
C3 (Complement C3): listed by NicheNet v1; predicted
Ccl19 (C-C motif chemokine 19): listed by NicheNet v1; predicted
Ccl20 (C-C motif chemokine 20): listed by NicheNet v1; predicted
Ccl21a (C-C motif chemokine 21a): listed by NicheNet v1; predicted
Ccl25 (C-C motif chemokine 25): listed by NicheNet v1; predicted
Ccl28 (C-C motif chemokine 28): listed by NicheNet v1; predicted
Ccl5 (C-C motif chemokine 5): listed by NicheNet v1; predicted
Cort (Cortistatin): listed by NicheNet v1; predicted
Cxcl1 (Growth-regulated alpha protein): listed by NicheNet v1; predicted
Cxcl10 (C-X-C motif chemokine 10): listed by NicheNet v1; predicted
Cxcl11 (C-X-C motif chemokine 11): listed by NicheNet v1; predicted
Cxcl12 (Stromal cell-derived factor 1): listed by NicheNet v1; predicted
Cxcl13 (C-X-C motif chemokine 13): listed by NicheNet v1; predicted
Cxcl16 (C-X-C motif chemokine 16): listed by NicheNet v1; predicted
Cxcl2 (C-X-C motif chemokine 2): listed by NicheNet v1; predicted
Cxcl5 (C-X-C motif chemokine 5): listed by NicheNet v1; predicted
Cxcl9 (C-X-C motif chemokine 9): listed by NicheNet v1; predicted
Gal (Galanin peptides): listed by NicheNet v1; predicted
Gm13306: listed by NicheNet v1; predicted
Hc: listed by NicheNet v1; predicted
Hebp1 (Heme-binding protein 1): listed by NicheNet v1; predicted
Insl5 (Insulin-like peptide INSL5): listed by NicheNet v1; predicted
Kng1 (Kininogen-1): listed by NicheNet v1; predicted
Nms (Neuromedin-S): listed by NicheNet v1; predicted
Nmu (Neuromedin-U): listed by NicheNet v1; predicted
Npb (Neuropeptide B): listed by NicheNet v1; predicted
Npw: listed by NicheNet v1; predicted
Npy (Pro-neuropeptide Y): listed by NicheNet v1; predicted
Pf4 (Platelet factor 4): listed by NicheNet v1; predicted
Pmch (Pro-MCH): listed by NicheNet v1; predicted
Ppbp: listed by NicheNet v1; predicted
Ppy (Pancreatic polypeptide prohormone): listed by NicheNet v1; predicted
Pyy (Peptide YY): listed by NicheNet v1; predicted
Rln3 (Relaxin-3): listed by NicheNet v1; predicted
Saa1 (Serum amyloid A-1 protein): listed by NicheNet v1; predicted
Sst (Somatostatin): listed by NicheNet v1; predicted